Pathway: N-acetylmuramate degradation
Organism: Porphyromonas gingivalis (strain ATCC BAA-308 / W83)

Class: Amino-sugar metabolism

Member: N-acetylmuramic acid 6-phosphate etherase, gene murQ (PG_1099), UniProt Q7MVG5, EC 4.2.1.126
  N-acetyl-D-muramate 6-phosphate + H2O = N-acetyl-D-glucosamine 6-phosphate + (R)-lactate [RHEA:26410]
  Function: Specifically catalyzes the cleavage of the D-lactyl ether substituent of MurNAc 6-phosphate, producing GlcNAc 6-phosphate and D-lactate.
  Evidence for the pathway: by sequence model
